One subsystem of iECSF_1327, a genome-scale metabolic model of Escherichia coli SE15: 9 reactions and 10 genes.

1. Glycolaldehyde dehydrogenase, EC 1.2.1.21
   Glycolaldehyde + H2O + Nicotinamide adenine dinucleotide → Glycolate + 2 H+ + Nicotinamide adenine dinucleotide - reduced  (cytosol)
   Genes: ECSF_1343

2. Aminomethyltransferase, EC 2.1.2.10
   5-Formyltetrahydrofolate + H+ → H2O + 5,10-Methenyltetrahydrofolate  (cytosol)
   Genes: ECSF_2705

3. Methenyltetrahydrofolate cyclohydrolase, EC 3.5.4.9, 1.5.1.15
   H2O + 5,10-Methenyltetrahydrofolate ⇌ 10-Formyltetrahydrofolate + H+  (cytosol)
   Genes: ECSF_0492

4. Formyltetrahydrofolate deformylase, EC 3.5.1.10
   10-Formyltetrahydrofolate + H2O → Formate + H+ + 5,6,7,8-Tetrahydrofolate  (cytosol)
   Genes: ECSF_1213

5. Formate-tetrahydrofolate ligase, EC 6.3.4.3
   ATP + Formate + 5,6,7,8-Tetrahydrofolate → 10-Formyltetrahydrofolate + ADP + Phosphate  (cytosol)

6. Glycine Cleavage System, EC 1.4.4.2, 1.8.1.4, 2.1.2.10
   Glycine + Nicotinamide adenine dinucleotide + 5,6,7,8-Tetrahydrofolate → CO2 + 5,10-Methylenetetrahydrofolate + Nicotinamide adenine dinucleotide - reduced + Ammonium  (cytosol)
   Genes: ECSF_2698 and ECSF_2697 and ECSF_2699 and ECSF_0129

7. Methylenetetrahydrofolate dehydrogenase (NADP), EC 1.5.1.5
   5,10-Methylenetetrahydrofolate + Nicotinamide adenine dinucleotide phosphate ⇌ 5,10-Methenyltetrahydrofolate + Nicotinamide adenine dinucleotide phosphate - reduced  (cytosol)
   Genes: ECSF_0492

8. Tetrahydrofolate aminomethyltransferase, EC 2.1.2.10
   H2O + 5,10-Methenyltetrahydrofolate → 5-Formyltetrahydrofolate + H+  (cytosol)
   Genes: ECSF_2389

9. 5,10-methylenetetrahydrofolate reductase (NADH), EC 1.5.1.20
   2 H+ + 5,10-Methylenetetrahydrofolate + Nicotinamide adenine dinucleotide - reduced → 5-Methyltetrahydrofolate + Nicotinamide adenine dinucleotide  (cytosol)
   Genes: ECSF_3803

Subsystem: Folate Metabolism